# ACAD9, acyl-CoA dehydrogenase family, member 9 (Homo sapiens)

Lipid-related gene in the LIPID MAPS Proteome Database (LMP000014). Gene ID 28976. UniProt Q9H845.

Synonyms: NPD002
Alternate names: acyl-CoA dehydrogenase family member 9, mitochondrial; very-long-chain acyl-CoA dehydrogenase VLCAD; acyl-Coenzyme A dehydrogenase family, member 9
Map Location: 3q21.3
EC Number: 1.3.99.-
Summary: This gene encodes a member of the acyl-CoA dehydrogenase family. Members of this family of proteins localize to the mitochondria and catalyze the rate-limiting step in the beta-oxidation of fatty acyl-CoA. The encoded protein is specifically active toward palmitoyl-CoA and long-chain unsaturated substrates. Mutations in this gene cause acyl-CoA dehydrogenase family member type 9 deficiency. Alternate splicing results in multiple transcript variants.[provided by RefSeq, Mar 2010]
Cofactor: Name=FAD; Xref=ChEBI
Disease: Acyl-CoA dehydrogenase family, member 9, deficiency (ACAD9 deficiency) [MIM
Function: Has a dehydrogenase activity on palmitoyl-CoA (C16:0) and stearoyl-CoA (C18:0). It is three times more active on palmitoyl-CoA than on stearoyl-CoA. Has little activity on octanoyl-CoA (C8:0), butyryl-CoA (C4:0) or isovaleryl-CoA (5:0).
Similarity: Belongs to the acyl-CoA dehydrogenase family.
Subcellular Location: Mitochondrion .
Subunit: Part of the mitochondrial complex I assembly (MCIA) complex. The complex comprises at least TMEM126B, NDUFAF1, ECSIT, and ACAD9 (By similarity).
Tissue Specificity: Ubiquitously expressed in most normal human tissues and cancer cell lines with high level of expression in heart, skeletal muscles, brain, kidney and liver.
GO function: acyl-CoA dehydrogenase activity (IEA); flavin adenine dinucleotide binding (IEA)
GO component: dendrite (IDA); mitochondrion (IDA); nucleus (IDA)
Domains: Acyl-CoA dehydrogenase, conserved site; Acyl-CoA dehydrogenase/oxidase C-terminal; Acyl-CoA dehydrogenase/oxidase, N-terminal; Acyl-CoA dehydrogenase/oxidase, N-terminal and middle domain; Acyl-CoA oxidase/dehydrogenase, central domain